MNXR205134: reaction in the MetaNetX namespace

Reaction: CMP (MNXM1103302) + 1,2-distearoylphosphatidylethanolamine (MNXM733922) = CDP-ethanolamine (MNXM1103456) + 1,2-Diacylglycerol-Ld-Pe-Pool (MNXM1563668)
Not balanced or not checked.
Compounds:
- CMP (MNXM1103302; chebi:60377), C9H12N3O8P, charge -2, SMILES NC1=NC(=O)N([C@@H]2O[C@H](COP(=O)([O-])[O-])[C@@H](O)[C@H]2O)C=C1
- 1,2-distearoylphosphatidylethanolamine (MNXM733922; chebi:47764), C41H82NO8P, charge 0, SMILES CCCCCCCCCCCCCCCCCC(=O)OCC(COP(=O)(O)OCCN)OC(=O)CCCCCCCCCCCCCCCCC
- CDP-ethanolamine (MNXM1103456; chebi:57876), C11H19N4O11P2, charge -1, SMILES NC1=NC(=O)N([C@@H]2O[C@H](COP(=O)([O-])OP(=O)([O-])OCC[NH3+])[C@@H](O)[C@H]2O)C=C1
- 1,2-Diacylglycerol-Ld-Pe-Pool (MNXM1563668; vmhM:HC02057), C5H6O5*2, charge 0, SMILES [*]C(=O)OC[C@H](CO)OC([*])=O

The same reaction in each source database:
- VMH HMR_0614: CDP-ethanolamine(1-) + 1,2-Diacylglycerol-Ld-Pe-Pool => h + CMP + phosphatidylethanolamine
